lincomycin-S-cysteine conjugate (cpd46857) in ModelSEED biochemistry

formula C20H38N3O8S, charge 1, mass 480.595; SMILES CCC[C@@H]1C[C@@H](C(=O)N[C@@H]([C@H]2O[C@H](SC[C@H]([NH3+])C(=O)[O-])[C@H](O)[C@@H](O)[C@H]2O)[C@@H](C)O)[NH+](C)C1; InChIKey IEWDGLIUUMPYFI-VITPSFTASA-O

MetaCyc CPD-22838

Formed in:
- S-Adenosyl-L-methionine + N-demethyllincomycin-S-cysteine conjugate <=> S-Adenosyl-homocysteine + H+ + lincomycin-S-cysteine conjugate (rxn58465)
Consumed in:
- H2O + lincomycin-S-cysteine conjugate <=> L-Serine + S-demethyllincomycin (rxn59962)